Regulon: ModE regulon
Organism: Geobacter uraniumreducens Rf4
Source: RegPrecise 3
Regulator type: Transcription factor
Regulation mode: repressor (activator)
Size: 1 genes in 1 operons
Method: comparative genomics reconstruction; positions are relative to the first gene's start codon
Biological process: Molybdenum homeostasis
Effector: Molybdate
Regulator family: ModE
Regulog: ModE - Desulfuromonadales

Regulated operons:
Operon modA
  Site: ATGCGTTATAATGTGCAAACTATAACGCTT at -261 (score 5.4)
  modA (Gura_3323): Molybdenum ABC transporter, periplasmic molybdenum-binding protein ModA (TC 3.A.1.8.1)
